# Methylmalonic aciduria and homocystinuria
KEGG disease H02221
Category: Inherited metabolic disorder

Methylmalonic aciduria and homocystinuria (MAHC) is caused by defects of intracellular cobalamin (vitamin B12) metabolism. Derivatives of cobalamin are essential cofactors for enzymes required in intermediary metabolism, and its defects lead to the accumulation of methylmalonic acid and/or homocysteine in blood and urine. Affected persons present with multisystem clinical abnormalities, including developmental, hematologic, neurologic, and metabolic findings.

Genes
  (MAHCF) LMBRD1 (LMBR1 domain containing 1)
  (MAHCC) MMACHC (metabolism of cobalamin associated C)
  (MAHCC) PRDX1 (peroxiredoxin 1)
  (MAHCD) MMADHC (metabolism of cobalamin associated D)
  (MAHCJ) ABCD4 (ATP binding cassette subfamily D member 4)
  (MAHCL) THAP11 (THAP domain containing 11)

Pathways
  Cobalamin transport and metabolism (hsa04980)

Networks
  Cobalamin transport and metabolism (nt06538)

Parent group
  Methylmalonic aciduria
  Secondary hyperammonemia

Subgroups
  Methylmalonic acidemia and homocysteinemia, cblX type

Classification
  Human diseases in ICD-11 classification > 05 Endocrine, nutritional or metabolic diseases > Metabolic disorders > Inborn errors of metabolism > 5C50  Inborn errors of amino acid or other organic acid metabolism
  Pathway-based classification of diseases > Cofactor/vitamin metabolism > nt06538  Cobalamin transport and metabolism

Cross-references
  ICD-11: 5C50.E0
  MeSH: C564747 C537359 C564743
  OMIM: 277380 277400 277410 614857 620940

References
  Watkins D and Rosenblatt DS. Inborn errors of cobalamin absorption and metabolism. Am J Med Genet C Semin Med Genet 157C:33-44 (2011) doi:10.1002/ajmg.c.30288
  Alfadhel M et al. Eighteen-year follow-up of a patient with cobalamin F disease (cblF): report and review. Am J Med Genet A 155A:2571-7 (2011) PMID:21910240 [MAHCF]
  Gueant JL et al. APRDX1 mutant allele causes a MMACHC secondary epimutation in cblC patients. Nat Commun 9:67 (2018) PMID:29302025 [MAHCC]
  Coelho D et al. Gene identification for the cblD defect of vitamin B12 metabolism. N Engl J Med 358:1454-64 (2008) PMID:18385497 [MAHCD]
  Coelho D et al. Mutations in ABCD4 cause a new inborn error of vitamin B12 metabolism. Nat Genet 44:1152-5 (2012) PMID:22922874 [MAHCJ]
  Quintana AM et al. Mutations in THAP11 cause an inborn error of cobalamin metabolism and developmental abnormalities. Hum Mol Genet 26:2838-2849 (2017) PMID:28449119 [MAHCL]
